MIBiG BGC0003063: LanIV (Streptomyces)

Organism: Streptomyces sp. DvalAA-43  (NCBI taxon 1839762)
Biosynthetic class: ribosomal, RiPP (RiPP type Lanthipeptide)
Locus: FMBW01000030.1, positions 210462-213723. Evidence linking the locus to the compound: Heterologous expression [doi:10.1038/s41467-022-33890-w]
Annotation: completeness complete, quality low, entry pending.

Compounds
LanIV (Streptomyces): C97H145N33O29S2, 2301.1000 Da; class Macrocyclic; moieties dehydroamino acids, Lanthionine linkages; structure evidence: Mass spectrometry [doi:10.1038/s41467-022-33890-w]; MS/MS [doi:10.1038/s41467-022-33890-w]; Chemical derivatisation [doi:10.1038/s41467-022-33890-w]

Genes, in cluster order
GA0115234_1041186 (SCD65260.1; 57 aa, + strand): hypothetical protein
GA0115234_1041187 (SCD65275.1; 938 aa, + strand): Serine/threonine protein kinase. predicted role: biosynthetic; domains Pkinase, LANC_like
GA0115234_1041188 (SCD65293.1; 41 aa, + strand): hypothetical protein

References: doi:10.1038/s41467-022-33890-w